Pathway figure: Schematic of the primary Staphylococcus aureus wall teichoic acid biosynthetic pathway (, )
Paper: Discovery of a Small Molecule that Blocks Wall Teichoic Acid Biosynthesis in Staphylococcus aureus. Jonathan G. Swoboda, et al. ACS Chem Biol. ;4(10):875-883. PMC2787957, F2

Caption: Schematic of the primary Staphylococcus aureus wall teichoic acid biosynthetic pathway (, ). Following intracellular assembly, the poly(ribitol-phosphate) polymer is transported to the outside by a two-component ABC transporter, TarGH, and then covalently linked through a phosphodiester bond to the MurNAc sugars of peptidoglycan by an unidentified enzyme (, , ). Non-essential WTA pathway enzymes are colored green and their deletion leads to an avirulent phenotype. Conditionally essential enzymes are colored red and their deletion is lethal in a wildtype background but permitted in a ΔtarO or ΔtarA background (, , ). The tailoring enzymes that modify the poly(ribitol-phosphate) polymer are omitted for clarity (). In addition to TarI, J, and L, all S. aureus strains contain a homologous set of enzymes designated TarI′, J′ and K, that direct the synthesis of a distinct WTA polymer, whose cellular function remain incompletely understood (, ).
